An enzyme class
Reactions measured:
- H+ + CTP + Mo-Molybdopterin <-> Diphosphate + Mo-molybdopterin cytosine dinucleotide
- CTP + MocA <-> Enzyme-ligand complex
- CTP + Molybdopterin + MocA <-> Enzyme-ligand complex
- CTP + Mo-Molybdopterin + MocA <-> Enzyme-ligand complex
- CMP + MocA <-> Enzyme-ligand complex
- Molybdopterin + MocA <-> Enzyme-ligand complex
- Mo-Molybdopterin + MocA <-> Enzyme-ligand complex
- CMP + Mo-Molybdopterin + MocA <-> Enzyme-ligand complex
- CTP + Mo-Molybdopterin <-> Diphosphate + Mo-molybdopterin cytosine dinucleotide
- GTP + Mo-Molybdopterin <-> Diphosphate + Mo-molybdopterin cytosine dinucleotide
- CTP + MocA-M1 <-> Enzyme-ligand complex
- CTP + MocA-M2 <-> Enzyme-ligand complex
- CTP + MocA-M1-M2 <-> Enzyme-ligand complex
- GTP + MocA-M1-M2 <-> Enzyme-ligand complex
- CTP + N-MocA-C-MobA <-> Enzyme-ligand complex
- PaoD + MocA <-> Enzyme-ligand complex
- PaoD + MocA-M1 <-> Enzyme-ligand complex
- MocA-M2 + PaoD <-> Enzyme-ligand complex
- MocA-M1-M2 + PaoD <-> Enzyme-ligand complex
- TorD + N-MocA-C-MobA <-> Enzyme-ligand complex
- apoTorA + N-MocA-C-MobA <-> Enzyme-ligand complex

EC 2.7.7.76, molybdenum cofactor cytidylyltransferase (SABIO-RK enzyme)
Other names: CTP:molybdenum cofactor cytidylyltransferase; MocA; CTP:molybdopterin cytidylyltransferase; MoCo cytidylyltransferase; Mo-MPT cytidyltransferase
Class: Transferases > Transferring phosphorous-containing groups > Nucleotidyltransferases